An enzyme

Reaction:
  10-formyltetrahydrofolate + NADP+ + H2O = tetrahydrofolate + CO2 + NADPH + H+

Reactions in KEGG:
  10-Formyltetrahydrofolate + NADP+ + H2O <=> Tetrahydrofolate + CO2 + NADPH + H+ (R00941)

Substrates:
  10-formyltetrahydrofolate; NADP+; H2O

Products:
  tetrahydrofolate; CO2; NADPH; H+

Pathways:
  One carbon pool by folate (map00670)
  Metabolic pathways (map01100)

This enzyme is formyltetrahydrofolate dehydrogenase.
EC 1.5.1.6
Class: Oxidoreductases > Acting on the CH-NH group of donors > With NAD+ or NADP+ as acceptor
Systematic name: 10-formyltetrahydrofolate:NADP+ oxidoreductase
Also called: 10-formyl tetrahydrofolate:NADP oxidoreductase; 10-formyl-H2PtGlu:NADP oxidoreductase; 10-formyl-H4folate dehydrogenase; N10-formyltetrahydrofolate dehydrogenase; 10-formyltetrahydrofolate dehydrogenase

Orthologs:
  formyltetrahydrofolate dehydrogenase (ALDH1L, K00289): human ALDH1L1, ALDH1L2

History:
  EC 1.5.1.6 created 1972

References:
  Kutzbach C and Stokstad EL. Partial purification of a 10-formyl-tetrahydrofolate: NADP oxidoreductase from mammalian liver. Biochem Biophys Res Commun 30:111-7 (1968) PMID:4384443
